Drug: Corn starch (JP18)
KEGG drug D05297
Also called: Starch, corn (NF); Corn starch (TN)

Efficacy:
* Pharmaceutic aid (vehicle)

Classification:
* Therapeutic category of drugs in Japan > 7  Agents not mainly for therapeutic purpose > 71  Dispensing medicines > 711  Excipients > 7112  Starches
* Drugs listed in the Japanese Pharmacopoeia > Chemicals

Comment:
* Therapeutic category: 7112
* Product: D05297<JP>

Cross-references:
* CAS: 9005-25-8
* PubChem: 17398271
* NIKKAJI: J203.726B J203.727K J203.739D J203.741F
